MNXR160741: Phosphatidylinositol-4-phosphate 5-kinase (16:0/18:2(9Z,12Z))

Reaction: 1-Phosphatidyl-1D-myo-inositol 4,5-bisphosphate(16:0/18:2(9Z,12Z)) (MNXM1093648) + ADP (MNXM40333) = 1-Phosphatidyl-1D-myo-inositol 4-phosphate(16:0/18:2(9Z,12Z)) (MNXM1093666) + ATP (MNXM3)
Not balanced or not checked.
Compounds:
- 1-Phosphatidyl-1D-myo-inositol 4,5-bisphosphate(16:0/18:2(9Z,12Z)) (MNXM1093648; biggM:pail45p160182n6)
- ADP (MNXM40333; chebi:456216), C10H12N5O10P2, charge -3, SMILES NC1=NC=NC2=C1N=CN2[C@@H]1O[C@H](COP(=O)([O-])OP(=O)([O-])[O-])[C@@H](O)[C@H]1O
- 1-Phosphatidyl-1D-myo-inositol 4-phosphate(16:0/18:2(9Z,12Z)) (MNXM1093666; biggM:pail4p160182n6)
- ATP (MNXM3; chebi:30616), C10H12N5O13P3, charge -4, SMILES NC1=NC=NC2=C1N=CN2[C@@H]1O[C@H](COP(=O)([O-])OP(=O)([O-])OP(=O)([O-])[O-])[C@@H](O)[C@H]1O

The same reaction in each source database:
- BiGG PI4P5K_PALM_LNA_c (Phosphatidylinositol-4-phosphate 5-kinase (16:0/18:2(9Z,12Z))): ADP C10H12N5O10P2 + H+ + 1-Phosphatidyl-1D-myo-inositol 4,5-bisphosphate(16:0/18:2(9Z,12Z)) = ATP C10H12N5O13P3 + 1-Phosphatidyl-1D-myo-inositol 4-phosphate(16:0/18:2(9Z,12Z))
